Reaction: beta-D-galacturonate (MNXM1106181) + phosphate (MNXM9) = 1-phospho-alpha-D-galacturonate (MNXM2310) + H2O (WATER)
Mass and charge balanced.
Compounds:
- beta-D-galacturonate (MNXM1106181; chebi:85312), C6H9O7, charge -1, SMILES O=C([O-])[C@H]1O[C@@H](O)[C@H](O)[C@@H](O)[C@H]1O
- phosphate (MNXM9; chebi:43474), HO4P, charge -2, SMILES [H]OP(=O)([O-])[O-]
- 1-phospho-alpha-D-galacturonate (MNXM2310; chebi:58186), C6H8O10P, charge -3, SMILES O=C([O-])[C@H]1O[C@H](OP(=O)([O-])[O-])[C@H](O)[C@@H](O)[C@H]1O
- H2O (WATER; mnx:WATER), H2O, charge 0, SMILES [H]O[H]

The same reaction in each source database:
- KEGG: 1-Phospho-alpha-D-galacturonate + H2O <=> D-Galacturonate + Orthophosphate
- MetaCyc: alpha-D-galacturonate 1-phosphate + H2O => D-galactopyranuronate + phosphate
- ModelSEED: H2O + D-Galacturonate 1-phosphate = Phosphate + D-Galacturonate

Names: 1-phospho-alpha-D-galacturonate phosphohydrolase; alpha-D-galacturonate 1-phosphate phosphatase; RXN-11150.c
EC numbers: 3.1.3.-
Source identifiers: KEGG R12661, MetaCyc RXN-11150, ModelSEED rxn21438
MetaNetX MNXR116739
